Organism: Pseudomonas aeruginosa PAO1
Location: Cytoplasm
General function: Involved in erythrose-4-phosphate dehydrogenase activity
Specific function: Catalyzes the NAD-dependent conversion of D-erythrose 4- phosphate to 4-phosphoerythronate

## Metabolites
4-Phospho-D-erythronate; D-Erythrose 4-phosphate; Hydrogen ion; NAD; NADH; Water

## Gene Ontology
Component: cell part; cytoplasm; intracellular part
Function: binding; catalytic activity; erythrose-4-phosphate dehydrogenase activity; NAD or NADH binding; nucleotide binding; oxidoreductase activity; oxidoreductase activity, acting on the aldehyde or oxo group of donors; oxidoreductase activity, acting on the aldehyde or oxo group of donors, NAD or NADP as acceptor
Process: cellular metabolic process; coenzyme biosynthetic process; coenzyme metabolic process; cofactor metabolic process; metabolic process; oxidation reduction; pyridoxal phosphate biosynthetic process

Protein: D-erythrose-4-phosphate dehydrogenase (epd, PA0551); also called E4PDH